2,5-Diamino-6-(5-phospho-D-ribitylamino)pyrimidin-4(3H)-one
KEGG compound C18910
Also called: 2,5-Diamino-6-(1-D-ribitylamino)pyrimidin-4(3H)-one 5'-phosphate

Properties
* Formula: C9H18N5O8P
* Exact mass: 355.0893
* Mol weight: 355.24

Reactions
* 2,5-Diamino-6-(5-phospho-D-ribosylamino)pyrimidin-4(3H)-one + NADH + H+ <=> 2,5-Diamino-6-(5-phospho-D-ribitylamino)pyrimidin-4(3H)-one + NAD+ (R09375, EC 1.1.1.302)
* 2,5-Diamino-6-(5-phospho-D-ribosylamino)pyrimidin-4(3H)-one + NADPH + H+ <=> 2,5-Diamino-6-(5-phospho-D-ribitylamino)pyrimidin-4(3H)-one + NADP+ (R09376, EC 1.1.1.302)
* 2,5-Diamino-6-(5-phospho-D-ribitylamino)pyrimidin-4(3H)-one + H2O <=> 5-Amino-6-(5'-phospho-D-ribitylamino)uracil + Ammonia (R09377)

Pathways
* Riboflavin metabolism (map00740)
* Metabolic pathways (map01100)
* Biosynthesis of cofactors (map01240)

Modules
* Riboflavin biosynthesis, fungi, GTP => riboflavin/FMN/FAD (M00911)

Classification
* Glycosides > N-glycosides

Cross-references
* PubChem: 124489582
* ChEBI: 52402
* PDB-CCD: HJL[PDBj]
